Smarce1 (MGI:MGI:1927347)
Organism: Mus musculus
Type: Gene Ontology causal activity model

Annotated activities:
- Smarce1 has RNA binding; input Six3os1 [direct assay: PMID 21936910]
- Smarce1 acts causally upstream of or within neurogenesis (occurs in neural stem cell; input PR:000044843) [genetic interaction: PMID 19781646]
- Smarce1 has protein binding; input Smarcb1; occurs in embryo [physical interaction: PMID 16287714]
- Smarce1 has protein binding; input Smarcc1; occurs in embryo [physical interaction: PMID 16287714]
- Smarce1 has protein binding; input Arid1a; occurs in embryo [physical interaction: PMID 16287714]
- Smarce1 has protein binding; input PR:000044843; input PR:000044843; occurs in neural stem cell [physical interaction: PMID 19781646]
- Smarce1 has protein binding; input Smarca4; occurs in embryo [physical interaction: PMID 16287714]
- Smarce1 has protein binding; input PR:000044843; input PR:000044843 [physical interaction: PMID 19781646]
Other statements:
- Smarce1 (part of SWI/SNF complex (part of embryo)) [direct assay: PMID 16287714]
- Smarce1 (part of SWI/SNF superfamily-type complex (part of head)) [direct assay: PMID 24335282]
- Smarce1 (part of SWI/SNF superfamily-type complex (part of heart)) [direct assay: PMID 24335282]
- Smarce1 (part of SWI/SNF superfamily-type complex (part of trunk)) [direct assay: PMID 24335282]
- Smarce1 (part of SWI/SNF superfamily-type complex) [direct assay: PMID 12368262]